Type: synthetic organic

Targets:
1. OTU deubiquitinase, ubiquitin aldehyde binding 1 [OTUB1] (inhibitor, inhibition; pIC50 9.8; human; PMID 36221183)
2. ubiquitin specific peptidase 1 [USP1] (inhibitor, inhibition; pIC50 5.9; human; PMID 36221183)
3. ubiquitin specific peptidase 8 [USP8] (inhibitor, inhibition; pIC50 9.6; human; PMID 36221183)

Ligand: compound 61 [PMID: 36221183]